Pathway: CTP biosynthesis via de novo pathway
Organism: Streptococcus agalactiae serotype III (strain NEM316)

Class: Pyrimidine metabolism

Sub-pathway: UDP from UMP (UMPK route)
Step 1 of 1: Uridylate kinase, gene pyrH (gbs1572), UniProt Q8E431, EC 2.7.4.22
  UMP + ATP = UDP + ADP [RHEA:24400]
  Regulation: Allosterically activated by GTP. Inhibited by UTP.
  Location: Cytoplasm
  Evidence for the pathway: by sequence model

Sub-pathway: CTP from UDP
Step 2 of 2: CTP synthase, gene pyrG (gbs0106), UniProt Q8E7P8, EC 6.3.4.2
  UTP + L-glutamine + ATP + H2O = CTP + L-glutamate + ADP + phosphate + 2 H(+) [RHEA:26426]
  L-glutamine + H2O = L-glutamate + NH4(+) [RHEA:15889]
  UTP + NH4(+) + ATP = CTP + ADP + phosphate + 2 H(+) [RHEA:16597]
  Regulation: Allosterically activated by GTP, when glutamine is the substrate; GTP has no effect on the reaction when ammonia is the substrate. The allosteric effector GTP functions by stabilizing the protein conformation that binds the tetrahedral intermediate(s) formed during glutamine hydrolysis. Inhibited by the product CTP, via allosteric rather than competitive inhibition.
  Function: Catalyzes the ATP-dependent amination of UTP to CTP with either L-glutamine or ammonia as the source of nitrogen. Regulates intracellular CTP levels through interactions with the four ribonucleotide triphosphates.
  Evidence for the pathway: by sequence model
